Regulon: PedR regulon
Organism: Synechocystis sp. PCC 6803
Source: RegPrecise 3
Regulator type: Transcription factor
Regulation mode: repressor (activator)
Size: 8 genes in 8 operons
Method: comparative genomics reconstruction; positions are relative to the first gene's start codon
Biological process: Photosynthesis; Carbon fixation
Effector: Trx, thioredoxin protein
Regulator family: LuxR
Regulator locus tag: ssl0564
Regulog: PedR - Cyanobacteria

Regulated operons:
Operon ndhD2
  Site: AGGTATTTATTCTT at -20 (score 4.3)
  ndhD2 (slr1291): NADH dehydrogenase subunit
Operon slr1957
  Site: AAGCATAAATACCT at -18 (score 4.8)
  slr1957: Conserved hypothetical protein
Operon chlB
  Site: AAGCATTAAGAATT at -182 (score 3.4)
  chlB (slr0772): Light-independent protochlorophyllide reductase subunit B
Operon chlL
  Sites: AAGTAACTATACCC at -196 (score 4.8); AAGTTATTTTATTT at -178 (score 4)
  chlL (slr0749): Light-independent protochlorophyllide reductase iron-sulfur ATP-binding protein
Operon rpe
  Site: GAGTTGAAATACTT at -27 (score 3.5)
  rpe (sll0807): Ribulose-phosphate 3-epimerase
Operon sll0296
  Site: GAGTAAATATACCT at -349 (score 4.8)
  sll0296: Conserved hypothetical protein
Operon pedR
  Site: GAGTAAATATACCT at -28 (score 4.8)
  pedR (ssl0564): Thioredoxin status sensitive transcription regulator, LuxR family
Operon chlN
  Site: AATTAAAATTAATC at -242 (score 3.5)
  chlN (slr0750): Light-independent protochlorophyllide reductase subunit N
